T-box(Asn) regulon
Bacillus subtilis subsp. subtilis str. 168, RegPrecise 3

Biological process: Amino acid metabolism
Effector: Asn-tRNA
Regulator family: RF00230
Regulog: T-box(Asn) - Bacillales
Regulator type: RNA regulatory element
Size: 2 genes in 1 operons
Method: comparative genomics reconstruction; positions are relative to the first gene's start codon

Regulated operons:
- hisS-aspS. Element: ATTTGAACCAATAAT... at -323 (score 104.7). Genes: hisS (BSU27560): Histidyl-tRNA synthetase (EC 6.1.1.21); aspS (BSU27550): Aspartyl-tRNA synthetase (EC 6.1.1.12).
